Relations of Homo sapiens KRTAP12-3 in Comparative Toxicogenomics Database, through Pathway Commons
This database curates links between chemicals and genes. Its gene-to-gene pairs are inferred by rule, often only because both genes are linked to the same chemical, so the cited papers may not show a direct effect.

KRTAP12-3 is affected by CGP 52608 [PMID 28238834]; Resveratrol [PMID 23557933]; aflatoxin B1 [PMID 27153756]; benzo[a]pyrene [PMID 27901495]; cyclosporin A [PMID 27989131].
KRTAP12-3 is in a complex with RORA.